Regulated entity: CCL7
Type: protein
Organism: Homo sapiens
Identifier: P80098
Protein name: C-C motif chemokine 7

Curated causal relations that act on it:
IFNAR (complex: IFNAR1, IFNAR2) increases the expression of CCL7 (indirect).
  Evidence (PMID 32283152; Mus musculus): The rapid replication of SARS-CoV in BALB/c mice induces the delayed release of IFN-α/β, which is accompanied by the influx of many pathogenic inflammatory mononuclear macrophages. The accumulated mononuclear macrophages receive activating signals through the IFN-α/β receptors on their surface and produce more monocyte chemoattractants (such as CCL2, CCL7, and CCL12), resulting in the further accumulation of mononuclear macrophages.

Macrophage_activation (phenotype) up-regulates the quantity of CCL7 (indirect).
  Evidence (PMID 32283152; Mus musculus): The rapid replication of SARS-CoV in BALB/c mice induces the delayed release of IFN-α/β, which is accompanied by the influx of many pathogenic inflammatory mononuclear macrophages. The accumulated mononuclear macrophages receive activating signals through the IFN-α/β receptors on their surface and produce more monocyte chemoattractants (such as CCL2, CCL7, and CCL12), resulting in the further accumulation of mononuclear macrophages.